Regulon: ArgR regulon
Species: Streptococcus dysgalactiae subsp. equisimilis GGS_124
Database: RegPrecise 3
Biological process: Arginine biosynthesis; Arginine degradation
Effector: Arginine
Regulator family: ArgR
Regulator locus tag: SDEG_1550, SDEG_1482, SDEG_2093
Regulog: ArgR - Streptococcaceae
Regulator type: Transcription factor
Regulation mode: repressor, activator
Size: 10 genes in 5 operons
Method: comparative genomics reconstruction; positions are relative to the first gene's start codon

Regulated operons:
- argR1. Site: AGAGGATAATTATACAAT at -32 (score 5.7). Genes: argR1 (SDEG_2093): Arginine metabolism transcriptional regulator ArgR, ArgR family.
- argS. Site: ATTGTATAATTATCCTCT at -274 (score 4.7). Genes: argS (SDEG_2094): Arginyl-tRNA synthetase (EC 6.1.1.19).
- arcA-yaaT-arcB-arcD-arcT. Site: AATTTATAACTATAAATT at -227 (score 4.5). Genes: arcA (SDEG_1548): Arginine deiminase (EC 3.5.3.6); yaaT (SDEG_1547): Acetyltransferase (EC 2.3.1.-); arcB (SDEG_1546): Ornithine carbamoyltransferase (EC 2.1.3.3); arcD (SDEG_1545): Arginine/ornithine antiporter; arcT (SDEG_1544): acetylornithine deacetylase/Succinyl-diaminopimelate desuccinylase.
- artQ-artM. Sites: ATTGTATTAATATTCATT at -72 (score 4.9); ATGGTATAATTATCTTTA at -52 (score 3.7). Genes: artQ (SDEG_1495): Arginine ABC transporter, permease protein; artM (SDEG_1494): Arginine ABC transporter, ATP-binding protein.
- artP. Sites: TTTGAATAATAATGCACT at -111 (score 5); AAGGAATAAATATACTAT at -69 (score 5.1). Genes: artP (SDEG_0744): Arginine ABC transporter, substrate-binding protein.
